MNXR202640: reaction in the MetaNetX namespace

Reaction: 2-oxohexanoate + N(omega),N(omega)-dimethyl-L-arginine = L-2-aminohexanoate + 5-(3,3-dimethylguanidino)-2-oxopentanoate
Mass and charge balanced.
Compounds:
- 2-oxohexanoate (MNXM3161; chebi:35177), C6H9O3, charge -1, SMILES CCCCC(=O)C(=O)[O-]
- N(omega),N(omega)-dimethyl-L-arginine (MNXM4046; chebi:58326), C8H19N4O2, charge 1, SMILES CN(C)C(=[NH2+])NCCC[C@H]([NH3+])C(=O)[O-]
- L-2-aminohexanoate (MNXM3290; chebi:58455), C6H13NO2, charge 0, SMILES CCCC[C@H]([NH3+])C(=O)[O-]
- 5-(3,3-dimethylguanidino)-2-oxopentanoate (MNXM814631; chebi:197301), C8H15N3O3, charge 0, SMILES CN(C)C(=[NH2+])NCCCC(=O)C(=O)[O-]

The same reaction in each source database:
- Rhea 77363: 2-oxohexanoate + N(omega),N(omega)-dimethyl-L-arginine = L-2-aminohexanoate + 5-(3,3-dimethylguanidino)-2-oxopentanoate
